OptFlux repository model iCyn731: Selenocompound metabolism
Organism: an organism that the file does not name
2 reactions and 1 gene.
The model file names no subsystems; reactions are grouped by the subsystem or pathway that their identifiers have in BiGG, VMH, KEGG or MetaCyc, so a group may be only a fragment of its pathway.

reaction | equation | compartment | EC | gene rule | PMID
rxn03383: O-Succinyl-L-homoserine succinate-lyase (adding cysteine) | Selenocysteine + O-Succinylhomoserine ⇌ H+ + Succinate + Selenocystathionine | cytosol | 2.5.1.48 | Cyan7425_2860 | -
rxn06820: O-Phosphorylhomoserine succinate-lyase (adding cysteine) | Selenocysteine + O-Phosphorylhomoserine ⇌ H+ + Phosphate + Selenocystathionine | cytosol | 2.5.1.48 | Cyan7425_2860 | -